Pathway: phosphatidylethanolamine biosynthesis
Organism: Escherichia coli O9:H4 (strain HS)

Class: Phospholipid metabolism

Sub-pathway: phosphatidylethanolamine from CDP-diacylglycerol
Step 2 of 2: Phosphatidylserine decarboxylase proenzyme, gene psd (EcHS_A4402), UniProt A8A7Q7, EC 4.1.1.65
  a 1,2-diacyl-sn-glycero-3-phospho-L-serine + H(+) = a 1,2-diacyl-sn-glycero-3-phosphoethanolamine + CO2 [RHEA:20828]
  Cofactors: pyruvate
  Location: Cell membrane; Peripheral membrane protein
  Evidence for the pathway: by sequence model
